MNXR207092: reaction in the MetaNetX namespace

Reaction: H(+) (MNXM1) [side 1] + ADP (MNXM40333) [side 1] + L-xylonate (MNXM8831) [side 1] + phosphate (MNXM9) [side 1] = ATP (MNXM3) [side 1] + L-xylonate (MNXM8831) [side 2] + H2O (WATER) [side 1]
Mass and charge balanced. Transport between compartments.

The same reaction in each source database:
- VMH XYLOTTRabc: Water [cytosol] + ATP [cytosol] + Xylooligosaccharide, xylotetraose [extracellular] => h [cytosol] + ADP [cytosol] + hydrogenphosphate [cytosol] + Xylooligosaccharide, xylotetraose [cytosol]
- VMH XYLOTTRabcpp: Water [cytosol] + ATP [cytosol] + Xylooligosaccharide, xylotetraose [periplasm] => h [cytosol] + ADP [cytosol] + hydrogenphosphate [cytosol] + Xylooligosaccharide, xylotetraose [cytosol]
